An enzyme class
Reactions measured:
- O2 + Catechol <-> 2-Hydroxymuconate semialdehyde
- O2 + 2,3-Dihydroxytoluene <-> 2-Hydroxy-6-keto-2,4-heptadienoate
- O2 + 4-Methylcatechol <-> 2-Hydroxy-5-methyl-cis,cis-muconic semialdehyde
- O2 + 3-Vinylcatechol <-> 2-Hydroxy-6-oxoocta-2,4,7-trienoate
- O2 + 4-Chlorocatechol <-> 5-Chloro-2-hydroxymuconic semialdehyde
- O2 + 4-Nitrocatechol <-> 2-Hydroxy-5-nitro-muconate semialdehyde
- O2 + 4-Formylcatechol <-> 2-Hydroxy-5-formyl-muconate semialdehyde
- O2 + 2,3-Dihydroxybenzaldehyde <-> 2-Hydroxy-6,7-dioxohepta-2,4-dienoate

EC 1.13.11.2, catechol 2,3-dioxygenase (SABIO-RK enzyme)
Other names: catechol:oxygen 2,3-oxidoreductase (decyclizing); 2,3-pyrocatechase; catechol 2,3-oxygenase; catechol oxygenase; metapyrocatechase; pyrocatechol 2,3-dioxygenase
Class: Oxidoreductases > Acting on single donors with incorporation of molecular oxygen > With incorporation of two atoms of oxygen